GL-V9 inhibits the activation of AR-AKT-HK2 signaling networks and induces prostate cancer cell apoptosis through mitochondria-mediated mechanism
GL-V9 inhibits the activation of AR-AKT-HK2 signaling networks and induces prostate cancer cell apoptosis through mitochondria-mediated mechanism. Rui Wang, et al. iScience. 2024 Mar 15;27(3). PMC10909900, F8

Schematic representation that GL-V9 inhibits prostate cancer by intervening in the interactive signaling networks of AR-AKT-HKIIThe synthesized flavonoid GL-V9 is potent anti-PCa candidate and suppresses the growth in both AR-negative and AR-expressing PCa. In AR-negative PCa cells, GL-V9 downregulates the protein level and mitochondrial location of HKII by inactivating AKT induced-phosphorylation of HK-II, leading to cell growth inhibition and mitochondrial pathway mediated apoptosis. Whereas in AR-expressing PCa cells, AKT-regulated glycolytic pathway and the mitochondrial localization of HKII can potentially be feedback activated by the AR inhibitor. In addition to regulate HKII-regulated glucose catabolism and apoptosis, GL-V9 inhibits the expression, phosphorylation, and nuclear translocation of AR protein. This demonstrates a synergistic effect in anti-PCa effects with AR inhibitors, such as bicalutamide

Text mining of the figure suggests these Homo sapiens genes: SLC2A1, HK2, KRT6A, PCSK1, BTG2, ACTR1B, CBX8, FLVCR1, AKT1, AKT2, AKT3, PFKM, RASA1, RGS6, LDHA, LDHB, LDHC, TSHZ1, AR
